A lipid-related gene of Mus musculus (LIPID MAPS Proteome Database).

Disruption Phenotype: Mice have reduced osteoclasts derived from bone marrow cells, a pH-dependent osteoclast survival effect is also detected. However, the overall bone structures of the mice are not affected. In addition melanoma cell tumorigenesis is significantly inhibited. {ECO:0000269 PubMed:19479052}.
Function: Proton-sensing receptor involved in pH homeostasis. May represents an osteoblastic pH sensor regulating cell-mediated responses to acidosis in bone. Mediates its action by association with G proteins that stimulates inositol phosphate (IP) production or Ca(2+) mobilization. The receptor is almost silent at pH 7.8 but fully activated at pH 6.8. Function also as a metastasis suppressor gene in prostate cancer. {ECO:0000269 PubMed:17728215, ECO:0000269 PubMed:18847331}.
Similarity: Belongs to the G-protein coupled receptor 1 family. {ECO:0000255 PROSITE-ProRule:PRU00521}.
Subcellular Location: Cell membrane; Multi-pass membrane protein.
Tissue Specificity: Expressed in the lung, testis, heart, brain, spleen, thymus, brown fat, small intestine, colon, peripheral blood leukocytes, macrophages, stomach, ovary and white fat but not in the liver, kidney, and skeletal muscle. Expression in the prostate is weak but detectable. {ECO:0000269 PubMed:19479052}.
Reactome pathways: Class A/1 (Rhodopsin-like receptors); GPCR downstream signaling
GO function: G-protein coupled receptor activity (IEA)
GO process: cellular response to pH (IMP); negative regulation of monocyte differentiation (IMP); positive regulation of insulin secretion (IMP); positive regulation of insulin secretion involved in cellular response to glucose stimulus (IMP); positive regulation of osteoclast development (IMP)
GO component: integral component of membrane (IEA); plasma membrane (IEA)
Domains: G protein-coupled receptor, rhodopsin-like; GPCR, rhodopsin-like, 7TM; OGR1 sphingosylphosphorylcholine receptor

The entry described above is Gpr68, G protein-coupled receptor 68 (Mus musculus).